A drug

Properties
* Formula: (C6H11NO)n

Efficacy
* Pharmaceutic aid (tablet binder)

Name of this drug: Policapram (USAN/INN)
KEGG drug D05536

Comment
* Same as: C19492

Cross-references
* CAS: 25038-54-4
* PubChem: 47207202
* ChEBI: 82519
